Congenital stationary night blindness
KEGG disease H00787
Category: Nervous system disease

Congenital stationary night blindness (CSNB) is a group of nonprogressive retinal disorders characterized by impaired night vision. CSNB is currently associated with X-linked genes (NYX, CACNA1F), autosomal recessive genes (CABP4, GRK1, GRM6, SAG, TRPM1), and autosomal dominant genes (GNAT1, PDE6B, RHO). Two types of CSNB can be distinguished by use of the standard flash electroretinogram (ERG). CSNB type 1 (CSNB1) is characterized by the complete absence of rod pathway function, whereas CSNB type 2 (CSNB2) is caused by impaired rod and cone pathway function. Oguchi disease is a form of CSNB. Patients with the Oguchi disease have a unique yellowish-gold fundus that regains its normal color after prolonged dark adaptation. That is called the Mizuo-Nakamura phenomenon.

[Genes]
(CSNB1A) NYX (nyctalopin)
(CSNB1B) GRM6 (glutamate metabotropic receptor 6)
(CSNB1C) TRPM1 (transient receptor potential cation channel subfamily M member 1)
(CSNB1D) SLC24A1 (solute carrier family 24 member 1)
(CSNB1E) GPR179 (G protein-coupled receptor 179)
(CSNB1F) LRIT3 (leucine rich repeat, Ig-like and transmembrane domains 3)
(CSNB1H) GNB3 (G protein subunit beta 3)
(CSNB1I) GUCY2D (guanylate cyclase 2D, retinal)
(CSNB2A) CACNA1F (calcium voltage-gated channel subunit alpha1 F)
(CSNB2B) CABP4 (calcium binding protein 4)
(CSNBAD1) RHO (rhodopsin)
(CSNBAD2) PDE6B (phosphodiesterase 6B)
(CSNBAD3 CSNB1G) GNAT1 (G protein subunit alpha transducin 1)
(CSNBO1) SAG (S-antigen visual arrestin)
(CSNBO2) GRK1 (G protein-coupled receptor kinase 1)

[Pathways]
Calcium signaling pathway (hsa04020)
Glutamatergic synapse (hsa04724)
Neuroactive ligand signaling (hsa04082)
GABAergic synapse (hsa04727)

[Networks]
Calcium signaling (nt06528)
Neuroactive ligand signaling (nt06544)

[Subgroups]
CSNB type 1 (CSNB1)
CSNB type 2 (CSNB2)
CSNB autosomal dominant (CSNBAD)
Oguchi disease/ CSNB Oguchi type (CSNBO)

[Classification]
Human diseases in ICD-11 classification > 09 Diseases of the visual system > Impairment of visual functions > 9D45  Impairment of light sensitivity
Pathway-based classification of diseases > Signal transduction > nt06528  Calcium signaling
Pathway-based classification of diseases > Signal transduction > nt06544  Neuroactive ligand signaling

[Cross-references]
ICD-11: 9D45
MeSH: C536122 C537743
OMIM: 310500 257270 613216 613830 614565 615058 616389 617024 618555 300071 610427 610445 163500 610444 258100 613411

[References]
Boycott KM et al. X-Linked Congenital Stationary Night Blindness GeneReviews (1993) PMID:20301423 [CSNB1A/B, CSNB2A/B, CSNBAD]
van Genderen MM et al. Mutations in TRPM1 are a common cause of complete congenital stationary night blindness. Am J Hum Genet 85:730-6 (2009) PMID:19896109 [CSNB1C]
Riazuddin SA et al. A mutation in SLC24A1 implicated in autosomal-recessive congenital stationary night blindness. Am J Hum Genet 87:523-31 (2010) PMID:20850105 [CSNB1D]
Audo I et al. Whole-exome sequencing identifies mutations in GPR179 leading to autosomal-recessive complete congenital stationary night blindness. Am J Hum Genet 90:321-30 (2012) PMID:22325361 [CSNB1E]
Zeitz C et al. Whole-exome sequencing identifies LRIT3 mutations as a cause of autosomal-recessive complete congenital stationary night blindness. Am J Hum Genet 92:67-75 (2013) PMID:23246293 [CSNB1F]
Vincent A et al. Biallelic Mutations in GNB3 Cause a Unique Form of Autosomal-Recessive Congenital Stationary Night Blindness. Am J Hum Genet 98:1011-1019 (2016) PMID:27063057 [CSNB1H]
Stunkel ML et al. Expanded Retinal Disease Spectrum Associated With Autosomal Recessive Mutations in GUCY2D. Am J Ophthalmol 190:58-68 (2018) PMID:29559409 [CSNB1I]
Chen RW et al. Autofluorescence imaging and spectral-domain optical coherence tomography in incomplete congenital stationary night blindness and comparison with retinitis pigmentosa. Am J Ophthalmol 153:143-54.e2 (2012) PMID:21920492 [CSNB2A, CSNB2B]
Fuchs S et al. A homozygous 1-base pair deletion in the arrestin gene is a frequent cause of Oguchi disease in Japanese. Nat Genet 10:360-2 (1995) PMID:7670478 [CSNBO1]
Oishi A et al. Novel mutations in the GRK1 gene in Japanese patients With Oguchi disease. Am J Ophthalmol 144:475-7 (2007) PMID:17765441 [CSNBO2]
